Relations of Homo sapiens CLCN3 in PhosphoSitePlus, through Pathway Commons

CLCN3 has its phosphorylation controlled by CAMK2A [PMID 14754994, 23165767].